asparagine degradation I

Organism: Mus musculus
Source: MouseCyc (gene list; steps from MetaCyc)

Reaction steps:
1. L-asparagine + H2O => L-aspartate + ammonium (EC 3.5.1.38, 3.5.1.1; ASPARAGHYD-RXN; location: periplasm (sensu Gram-negative Bacteria), cytosol)

Genes (2): Aspg, Asrgl1

Identifier: ASPARAGINE-DEG1-PWY
Pathway class: L-asparagine Degradation
Part of: L-asparagine degradation III (mammalian)
Expected taxonomic range: Viridiplantae; Fungi; Metazoa; Archaea; Bacteria
References: PMID 7772845, 15951039, 2080924, 8026756, 8012291, 15735339, 8590375

Summary (from the reference record of this pathway):
General Background

L-Asparagine is hydrolyzed to L-aspartate and ammonia by the enzyme asparaginase [Voet04]. The enzyme has been characterized from diverse sources, including bacteria, archaea [PMID 15735339], fungi [PMID 8026756, 7772845, 2080924], ciliates [PMID 8012291] and plants [Sodek80]. It has also been characterized from the liver and serum of guinea pigs [PMID 8590375].

The enzyme has anti-tumor activity and purified L-asparaginase from Escherichia coli K-12 and Dickeya chrysanthemi have been used clinically to treat lymphoblastic leukemia and lymphosarcoma (in [PMID 15951039]). The enzyme from some species contains glutaminase activity, believed to cause clinical side-effects. Enzyme preparations from species with decreased glutaminase activity, such as Pectobacterium carotovorum (previously known as Erwinia carotovora) have been characterized as potential therapeutics [PMID 15951039].

Asparagine Degradation in Plants

Asparagine is the first amino acid discovered in plants, where it is the major nitrogen transport and storage compound. Asparagine is metabolized in plants in two routes, either via asparaginase (this pathway|) or via asparagine aminotransferase (see L-asparagine degradation II). Studies in pea suggested that the predominant route differs in different tissues. The asparaginase pathway predominates in seeds, whereas the aminotransferase pathway predominates in leaves [Ireland81].

In the asparaginase pathway, as depicted here, asparagine is deaminated to release aspartate and ammonia. The liberated ammonia is reassimilated and utilized for synthesis of all nitrogen containing compounds of the cell and in particular the amino acids. There is no evidence that aspartate is metabolized further in plants.
